# KEGG_BIOSYNTHESIS_OF_ALKALOIDS_DERIVED_FROM_ORNITHINE_LYSINE_AND_NICOTINIC_ACID

Organism: Arabidopsis thaliana
Source: PlantGSEA

Biosynthesis of alkaloids derived from ornithine, lysine and nicotinic acid

Genes (166):
AT4G17830, AT2G29340, AK3, iPGAM2, ARGAH1, AT5G65750, GDH3, AT3G14390, ASP3, AT3G53580, AT2G29360, c-NAD-MDH3, PFK6, ACO3, cICDH, ASP2, SDH2-1, AT2G29370, AT5G08300, ATCS, iPGAM1, AT1G56190, TAT7, AT1G51720, CSY2,
SDH2-2, HXK2, GAPC2, NADP-ME2, CSY1, AT5G36160, FBA7, AT3G52990, ENO1, CSY3, AT2G29300, AT1G44180, CARAB-AK-LYS, PGI1, AT5G63680, ASP4, CSY5, PAL1, AT2G29310, AT5G14590, ASP5, E1 ALPHA, AT3G55810, AT2G29260, AT2G37500,
PFK3, LTA3, mMDH2, AlaAT1, ASP1, PFK5, IDH-V, NADP-ME1, GAPCP-2, AT1G54220, AT5G06060, ACLA-2, IDH-III, AT3G04050, AT1G07450, AT3G49160, PDH-E1 ALPHA, IDH2, AT5G42740, ACO1, AT5G23250, c-NAD-MDH1, AT2G29290, PKp3, TRI,
FBA8, EMB3003, AT5G56350, AT3G25960, mtLPD1, GAPCP-1, ACLA-1, AT2G29320, FBA1, NADP-ME4, HKL3, IDH-IV, AT4G33150, c-NAD-MDH2, PFK1, PAL3, CRR1, AK-LYS1, HISN6B, AT2G30670, AT2G20420, NAPRT2, PGK1, AOAT2, LOS2,
PMDH1, FBA2, AT3G13930, PKP-BETA1, PMDH2, ACLB-1, PDH-E1 BETA, AT3G55410, AT2G42490, AGD2, FBA5, PDE345, AT1G14810, FBA6, MDH, ICDH, PFK7, SDH2-3, NAGK, GGT1, GAPB, QS, AT3G50520, AT3G55650, PGK,
GDH1, QPT, AT5G55070, MAB1, AT4G26910, AO, mtLPD2, SDH1-1, AT5G58330, IDH-VI, PFK4, NADP-ME3, IDH1, PAL2, PAL4, DHDPS2, WIN1, AT5G11880, GDH2, LPD1, ACLB-2, AT4G16155, AT2G19940, IAR4, mMDH1,
FBA4, HXK3, HXK1, GAPA-2, ACLA-3, AT4G26390, GAPC1, AT1G44820, AT2G29150, NAD-ME2, GAPA, AT2G34590, AT5G08570, SDH1-2, NAGS1, ACO2

Collection: other
